Pathway figure: The improvement of osteoblast activity by irisin
Paper: Irisin in the modulation of bone and cartilage homeostasis: a review on osteoarthritis relief potential. Mengtong Zhang, et al. Front Physiol. 2025;16(NA). PMC12043700, F3
Automatic matches of the figure's words to Homo sapiens gene names (unchecked): SOST, MTOR, CTNNB1, LDHA, PDK1, RUNX2, ATF4, PTHLH

Caption: Mechanism of the improvement of osteoblast activity by irisin. In osteoblasts, the main role of irisin is to promote cell survival and osteogenesis. Irisin activates the AMPK pathway through caveosome formation, which regulates the cell cycle and inhibits iron death. Irisin also modulates the ERK signaling pathway and inhibits apoptosis by upregulating Atf4, in addition to regulating downstream pathways to promote glycolysis
